Putrescine biosynthesis via agmatine pathway in Listeria monocytogenes serotype 4b (strain CLIP80459)

Class: Amine and polyamine biosynthesis

Sub-pathway: putrescine from N-carbamoylputrescine (transferase route)
Step 1 of 1: Putrescine carbamoyltransferase, gene ptcA (Lm4b_00045), UniProt C1KV77, EC 2.1.3.6
  carbamoyl phosphate + putrescine = N-carbamoylputrescine + phosphate + H(+) [RHEA:21936]
  Location: Cytoplasm
  Evidence for the pathway: by sequence model
